A mathematical model

Component a2_minus
  d(a2_minus)/dtime = kcat_x / kr * E4_T / A2_T * e0_star_e4_star
Component e5_star_p5
  d(e5_star_p5)/dtime = kP5_plus * E5_T / kr * e5_star * p5 - (kP5_minus / kr + kcat_P5 / kr) * e5_star_p5
Component e3_star
  d(e3_star)/dtime = kcat_3 / kr * e3_e2_star + (k4_minus + kcat_4) / kr * E4_T / E3_T * e4_e3_star + kP3_minus / kr * P3_T / E3_T * e3_star_p3 - (k4_plus * E4_T / kr * e3_star * e4 + kP3_plus * P3_T / kr * e3_star * p3)
Component r
  r = 1 - (c + 2 * (c2 + c_star + A1_T / R0 * c_star_a1 + A2_T / R0 * e0_star + E4_T / R0 * e0_star_e4_star + E1_T / R0 * e1_e0_star))
Component e0_star
  d(e0_star)/dtime = kf_2 * A1_T / kr * c_star_a1 * a2 + kf_12 * A1_T / kr * c_star * a1a2 + (k1_minus + kcat_1) / kr * E1_T / A2_T * e1_e0_star + kx_minus / kr * E4_T / A2_T * e0_star_e4_star - (kr_2 / kr * e0_star + kr_12 / kr * e0_star + k1_plus * E1_T / kr * e0_star * e1 + kx_plus * E4_T / kr * e0_star * e4_star)
Component e3_star_p3
  d(e3_star_p3)/dtime = kP3_plus * E3_T / kr * e3_star * p3 - (kP3_minus / kr + kcat_P3 / kr) * e3_star_p3
Component a1a2
  d(a1a2)/dtime = kr_12 / kr * A2_T / A1_T * e0_star + kc_12 * A2_T / kr * a1 * a2 - (kd_12 / kr * a1a2 + kf_12 * R0 / kr * c_star * a1a2)
Component e2_star_p2
  d(e2_star_p2)/dtime = kP2_plus * E2_T / kr * e2_star * p2 - (kP2_minus / kr + kcat_P2 / kr) * e2_star_p2
Component e1_star_p1
  d(e1_star_p1)/dtime = kP1_plus * E1_T / kr * e1_star * p1 - (kP1_minus / kr + kcat_P1 / kr) * e1_star_p1
Component e5_e4_star
  d(e5_e4_star)/dtime = k5_plus * E4_T / kr * e5 * e4_star - (k5_minus / kr + kcat_5 / kr) * e5_e4_star
Component a2
  a2 = 1 - (A1_T / A2_T * a1a2 + e0_star + E4_T / A2_T * e0_star_e4_star + E1_T / A2_T * e1_e0_star + a2_minus)
Component c_star_a1
  d(c_star_a1)/dtime = kf_1 * R0 / kr * c_star * a1 + kr_2 / kr * A2_T / A1_T * e0_star + kcat_x / kr * E4_T / A1_T * e0_star_e4_star - (kr_1 / kr * c_star_a1 + kf_2 * A2_T / kr * c_star_a1 * a2)
Component c_star
  d(c_star)/dtime = kc_plus / kr * c2 + kr_1 / kr * A1_T / R0 * c_star_a1 + kr_12 / kr * A2_T / R0 * e0_star - (kc_minus / kr * c_star + kf_1 * A1_T / kr * c_star * a1 + kf_12 * A1_T / kr * c_star * a1a2)
Component e3_e2_star
  d(e3_e2_star)/dtime = k3_plus * E2_T / kr * e3 * e2_star - (k3_minus / kr + kcat_3 / kr) * e3_e2_star
Component p5
  p5 = 1 - e5_star_p5
Component e2_minus
  d(e2_minus)/dtime = kcat_z / kr * E4_T / E2_T * e2_star_e4_star
Component p2
  p2 = 1 - e2_star_p2
Component e4_star_p4
  d(e4_star_p4)/dtime = kP4_plus * E4_T / kr * e4_star * p4 - (kP4_minus / kr + kcat_P4 / kr) * e4_star_p4
Component p1
  p1 = 1 - e1_star_p1
Component p4
  p4 = 1 - e4_star_p4
Component p3
  p3 = 1 - e3_star_p3
Component model_parameters
  L0 = kr / kf
  kr_1 = kf_1 * 1e-07
  kr_2 = kf_2 * 1e-07
  kr_12 = kf_12 * 1e-07
  kd_12 = kc_12 * 1e-07
Component e1_e0_star
  d(e1_e0_star)/dtime = k1_plus * A2_T / kr * e1 * e0_star - (k1_minus / kr + kcat_1 / kr) * e1_e0_star
Component e5_star
  d(e5_star)/dtime = kcat_5 / kr * e5_e4_star + kP5_minus / kr * P5_T / E5_T * e5_star_p5 - kP5_plus * P5_T / kr * e5_star * p5
Component e2_star
  d(e2_star)/dtime = kcat_2 / kr * e2_e1_star + (k3_minus + kcat_3) / kr * E3_T / E2_T * e3_e2_star + kP2_minus / kr * P2_T / E2_T * e2_star_p2 + kz_minus / kr * E4_T / E2_T * e2_star_e4_star - (k3_plus * E3_T / kr * e2_star * e3 + kP2_plus * P2_T / kr * e2_star * p2 + kz_plus * E4_T / kr * e2_star * e4_star)
Component e1_star
  d(e1_star)/dtime = kcat_1 / kr * e1_e0_star + (k2_minus + kcat_2) / kr * E2_T / E1_T * e2_e1_star + kP1_minus / kr * P1_T / E1_T * e1_star_p1 - (k2_plus * E2_T / kr * e1_star * e2 + kP1_plus * P1_T / kr * e1_star * p1)
Component e3
  e3 = 1 - (e3_e2_star + e3_star + E4_T / E3_T * e4_e3_star + P3_T / E3_T * e3_star_p3)
Component e2
  e2 = 1 - (e3_e2_star + e3_star + E3_T / E2_T * e3_e2_star + E4_T / E2_T * e2_star_e4_star + P2_T / E2_T * e2_star_p2)
Component a1
  a1 = 1 - (c_star_a1 + a1a2 + A2_T / A1_T * e0_star + E4_T / A1_T * e0_star_e4_star + E1_T / A1_T * e1_e0_star)
Component c
  d(c)/dtime = L0 / (kr / kf) * r + 2 * ku / kr * c2 - (c + 2 * R0 / (kr / kc) * c^2)
Component e4_e3_star
  d(e4_e3_star)/dtime = k4_plus * E3_T / kr * e4 * e3_star - (k4_minus / kr + kcat_4 / kr) * e4_e3_star
Component e5
  e5 = 1 - (e5_e4_star + e5_star + P5_T / E5_T * e5_star_p5)
Component c2
  d(c2)/dtime = R0 / (kr / kc) * c^2 + kc_minus / kr * c_star - (ku / kr * c + kc_plus / kr * c2)
Component e4
  e4 = 1 - (e4_e3_star + e4_star + E5_T / E4_T * e5_e4_star + P4_T / E4_T * e4_star_p4 + e0_star_e4_star + e2_star_e4_star)
Component e1
  e1 = 1 - (e1_e0_star + e1_star + E2_T / E1_T * e2_e1_star + P1_T / E1_T * e1_star_p1)
Component e4_star
  d(e4_star)/dtime = kcat_4 / kr * e4_e3_star + (k5_minus + kcat_5) / kr * E5_T / E4_T * e5_e4_star + kP4_minus / kr * P4_T / E4_T * e4_star_p4 + (kx_minus / kr + kcat_x / kr) * e0_star_e4_star + (kz_minus / kr + kcat_z / kr) * e2_star_e4_star - (k5_plus * E5_T / kr * e4_star * e5 + kP4_plus * P4_T / kr * e4_star * p4 + kx_plus * A2_T / kr * e0_star * e4_star + kz_plus * E2_T / kr * e2_star * e4_star)
Component e2_star_e4_star
  d(e2_star_e4_star)/dtime = kz_plus * E2_T / kr * e4_star * e2_star - (kz_minus / kr + kcat_z / kr) * e2_star_e4_star
Component e0_star_e4_star
  d(e0_star_e4_star)/dtime = kx_plus * A2_T / kr * e4_star * e0_star - (kx_minus / kr + kcat_x / kr) * e0_star_e4_star
Component e2_e1_star
  d(e2_e1_star)/dtime = k2_plus * E1_T / kr * e2 * e1_star - (k2_minus / kr + kcat_2 / kr) * e2_e1_star

This is Feedback Effects On Signal Dynamics In A Mitogen-Activated Protein Kinase (MAPK) Cascade (CellML model).

Publication: PMID 11312698

This model has been recoded in CellML without the use of the reaction element. The parameters and differential equations described in the original publication were used. This CellML model is known to read in both COR and PCEnv although currently it is unable to recreate the published results from the original model.
ValidateCellML detects widespread unit inconsistency within this model.
In 2001, Anand Asthagiri and Douglas Lauffenburger published a mathematical model which examined the mechanisms that govern MAPK pathway dynamics (see the figure below). Their model builds upon the MAPK cascade model of Chi-Ying Huang and James Ferrell (1996). This earlier model focused on the steady-state effects of signaling, whereas more recently, it has been discovered that a signal's information content partly resides in its dynamics.
In their model, Anand Asthagiri and Douglas Lauffenburger concentrate on the role of negative feedback mechanisms in the generation of signal adaptation - a term referring to the reset of a signal to prestimulation levels. They assess how different modes of feedback affect the properties of MAPK signalling dynamics.
The complete original paper reference is cited below:
A Computational Study of Feedback Effects on Signal Dynamics in a Mitogen-Activated Protein Kinase (MAPK) Pathway Model , Anand R. Asthagiri and Douglas A. Lauffenburger, 2001, Biotechnol. Prog , 17, 227-239. ( Full text and PDF versions are available to subscribers on the ACS Publications website. PubMed ID: 11312698
In CellML, models are thought of as connected networks of discrete components. These components may correspond to physiologically separated regions or chemically distinct objects, or may be useful modelling abstractions. This model has 71 components representing chemically distinct objects (41 chemical species and 30 reactions) and one component defined for modelling convenience which stores the universal variable time. Because this model has so many components, its CellML rendering would be complex. For an example of a CellML rendering of a reaction pathway see The Bhalla Iyengar EGF Pathway Model, 1999.